Organism: Chlamydia trachomatis serovar A (strain ATCC VR-571B / DSM 19440 / HAR-13)

Sub-pathway: CMP-3-deoxy-D-manno-octulosonate from 3-deoxy-D-manno-octulosonate and CTP
Step 1 of 1: 3-deoxy-manno-octulosonate cytidylyltransferase, gene kdsB (CTA_0200), UniProt Q3KMI0, EC 2.7.7.38
  3-deoxy-alpha-D-manno-oct-2-ulosonate + CTP = CMP-3-deoxy-beta-D-manno-octulosonate + diphosphate [RHEA:23448]
  Location: Cytoplasm
  Function: Activates KDO (a required 8-carbon sugar) for incorporation into bacterial lipopolysaccharide in Gram-negative bacteria.
  Evidence for the pathway: by sequence model

Pathway: CMP-3-deoxy-D-manno-octulosonate biosynthesis (nucleotide-sugar biosynthesis) in Chlamydia trachomatis serovar A (strain ATCC VR-571B / DSM 19440 / HAR-13).
